A KEGG ortholog group

[Pathways]
- ABC transporters (map02010)

[Functional classification]
- KEGG Orthology (KO) > Brite Hierarchies > Protein families: signaling and cellular processes > Transporters
- Transporters > ABC transporters, prokaryotic type > ABC-2 type and other transporters > Lantibiotic transporter

Name of this ortholog: lantibiotic transport system ATP-binding protein
KEGG ortholog K20459
Symbol: nukF, mcdF, sboF

[Cross-references]
- COG: COG1131
- TC: 3.A.1.124.3 3.A.1.124.4 3.A.1.124.5

[References]
- Papadelli M et al. Characterization of the gene cluster involved in the biosynthesis of macedocin, the lantibiotic produced by Streptococcus macedonicus. FEMS Microbiol Lett 272:75-82 (2007) doi:10.1111/j.1574-6968.2007.00740.x
